Relations of Homo sapiens HSPB3 in Comparative Toxicogenomics Database, through Pathway Commons
Gene-to-gene relations here were derived automatically, often by joining two papers through a shared chemical. They need not mean that one gene acts on the other.

HSPB3 changes the state of VIM [PMID 16264267].
HSPB3 is affected by Lactic Acid [PMID 30851411]; amphotericin B [PMID 28534445]; benzo[a]pyrene [PMID 27901495]; calcitriol [PMID 16002434]; doxorubicin [PMID 29803840, 30261314]; paclitaxel [PMID 15907983]; sodium arsenite [PMID 34032870]; sulforaphane [PMID 31838189]; sunitinib [PMID 31533062]; temozolomide [PMID 31758290]; triclosan [PMID 30510588].